Pathway: Mycotoxin biosynthesis
Organism: Clonostachys rogersoniana

Class: Mycotoxin biosynthesis

Member: Cytochrome P450 monooxygenase verB, gene verB, UniProt A0A1U9YI05, EC 1.-.-.-
  Cofactors: heme
  Location: Membrane; Single-pass membrane protein
  Function: Cytochrome P450 monooxygenase; part of the gene cluster that mediates the biosynthesis of 11'-deoxyverticillin A, one of the dimeric epipolythiodioxopiperazines (ETPs) from the verticillin family that act as mycotoxins (PubMed:28376389). 11'-deoxyverticillin A is required for normal conidiation (PubMed:28376389). The nonribosomal peptide synthetase verP is speculated to be responsible for condensation of amino acids to form the carbon skeleton of verticillin, whereas the cluster-specific tailoring enzymes are involved in further modifications leading to the production of 11'-deoxyverticillin A (Probable).
  Evidence for the pathway: experimental (PMID:28376389)
Member: Cytochrome P450 monooxygenase verC, gene verC, UniProt A0A1U9YHZ9, EC 1.-.-.-
  Cofactors: heme
  Location: Membrane; Single-pass membrane protein
  Function: Cytochrome P450 monooxygenase; part of the gene cluster that mediates the biosynthesis of 11'-deoxyverticillin A, one of the dimeric epipolythiodioxopiperazines (ETPs) from the verticillin family that act as mycotoxins (PubMed:28376389). 11'-deoxyverticillin A is required for normal conidiation (PubMed:28376389). The nonribosomal peptide synthetase verP is speculated to be responsible for condensation of amino acids to form the carbon skeleton of verticillin, whereas the cluster-specific tailoring enzymes are involved in further modifications leading to the production of 11'-deoxyverticillin A (Probable).
  Evidence for the pathway: experimental (PMID:28376389)
Member: Glutathione S-transferase verG, gene verG, UniProt A0A1U9YI21, EC 2.5.1.18
  RX + glutathione = an S-substituted glutathione + a halide anion + H(+) [RHEA:16437]
  Evidence for the pathway: experimental (PMID:28376389)
Member: Aminotransferase verI, gene verI, UniProt A0A1U9YHZ6, EC 2.6.1.-
  Cofactors: pyridoxal 5'-phosphate
  Function: Aminotransferase; part of the gene cluster that mediates the biosynthesis of 11'-deoxyverticillin A, one of the dimeric epipolythiodioxopiperazines (ETPs) from the verticillin family that act as mycotoxins (PubMed:28376389). 11'-deoxyverticillin A is required for normal conidiation (PubMed:28376389). The nonribosomal peptide synthetase verP is speculated to be responsible for condensation of amino acids to form the carbon skeleton of verticillin, whereas the cluster-specific tailoring enzymes are involved in further modifications leading to the production of 11'-deoxyverticillin A (Probable).
  Evidence for the pathway: experimental (PMID:28376389)
Member: Dipeptidase verJ, gene verJ, UniProt A0A1U9YI27, EC 3.4.13.19
  an L-aminoacyl-L-amino acid + H2O = 2 an L-alpha-amino acid [RHEA:48940]
  Cofactors: Zn(2+)
  Evidence for the pathway: experimental (PMID:28376389)
Member: Gamma-glutamyl cyclotransferase verK, gene verK, UniProt A0A1U9YI11, EC 4.3.2.9
  an alpha-(gamma-L-glutamyl)-L-amino acid = 5-oxo-L-proline + an L-alpha-amino acid [RHEA:20505]
  Evidence for the pathway: experimental (PMID:28376389)
Member: Cytochrome P450 monooxygenase verL, gene verL, UniProt A0A1U9YHZ8, EC 1.-.-.-
  Cofactors: heme
  Location: Membrane; Single-pass membrane protein
  Function: Cytochrome P450 monooxygenase; part of the gene cluster that mediates the biosynthesis of 11'-deoxyverticillin A, one of the dimeric epipolythiodioxopiperazines (ETPs) from the verticillin family that act as mycotoxins (PubMed:28376389). 11'-deoxyverticillin A is required for normal conidiation (PubMed:28376389). The nonribosomal peptide synthetase verP is speculated to be responsible for condensation of amino acids to form the carbon skeleton of verticillin, whereas the cluster-specific tailoring enzymes are involved in further modifications leading to the production of 11'-deoxyverticillin A (Probable).
  Evidence for the pathway: experimental (PMID:28376389)
Member: O-methyltransferase verK, gene verM, UniProt A0A1U9YI02, EC 2.1.1.-
  Function: O-methyltransferase; part of the gene cluster that mediates the biosynthesis of 11'-deoxyverticillin A, one of the dimeric epipolythiodioxopiperazines (ETPs) from the verticillin family that act as mycotoxins (PubMed:28376389). 11'-deoxyverticillin A is required for normal conidiation (PubMed:28376389). The nonribosomal peptide synthetase verP is speculated to be responsible for condensation of amino acids to form the carbon skeleton of verticillin, whereas the cluster-specific tailoring enzymes are involved in further modifications leading to the production of 11'-deoxyverticillin A (Probable).
  Evidence for the pathway: experimental (PMID:28376389)
Member: Nonribosomal peptide synthetase verP, gene verP, UniProt A0A1U9YHZ2, EC 6.3.2.-
  Function: Nonribosomal peptide synthetase; part of the gene cluster that mediates the biosynthesis of 11'-deoxyverticillin A, one of the dimeric epipolythiodioxopiperazines (ETPs) from the verticillin family that act as mycotoxins (PubMed:28376389). 11'-deoxyverticillin A is required for normal conidiation (PubMed:28376389). The nonribosomal peptide synthetase verP is speculated to be responsible for condensation of amino acids to form the carbon skeleton of verticillin, whereas the cluster-specific tailoring enzymes are involved in further modifications leading to the production of 11'-deoxyverticillin A (Probable).
  Evidence for the pathway: experimental (PMID:28376389)
Member: Thioredoxin reductase verT, gene verT, UniProt A0A1U9YHZ1, EC 1.8.1.-
  Cofactors: FAD
  Function: Thioredoxin reductase; part of the gene cluster that mediates the biosynthesis of 11'-deoxyverticillin A, one of the dimeric epipolythiodioxopiperazines (ETPs) from the verticillin family that act as mycotoxins (PubMed:28376389). 11'-deoxyverticillin A is required for normal conidiation (PubMed:28376389). The nonribosomal peptide synthetase verP is speculated to be responsible for condensation of amino acids to form the carbon skeleton of verticillin, whereas the cluster-specific tailoring enzymes are involved in further modifications leading to the production of 11'-deoxyverticillin A (Probable).
  Evidence for the pathway: experimental (PMID:28376389)
Member: N-methyltransferase verN, gene vern, UniProt A0A1U9YI04, EC 2.1.1.-
  Function: N-methyltransferase; part of the gene cluster that mediates the biosynthesis of 11'-deoxyverticillin A, one of the dimeric epipolythiodioxopiperazines (ETPs) from the verticillin family that act as mycotoxins (PubMed:28376389). 11'-deoxyverticillin A is required for normal conidiation (PubMed:28376389). The nonribosomal peptide synthetase verP is speculated to be responsible for condensation of amino acids to form the carbon skeleton of verticillin, whereas the cluster-specific tailoring enzymes are involved in further modifications leading to the production of 11'-deoxyverticillin A (Probable).
  Evidence for the pathway: experimental (PMID:28376389)
